Pathway figure: Interaction networks from significantly upregulated serum cytokines from cancer survivors
Paper: Impact of a natural disaster on access to care and biopsychosocial outcomes among Hispanic/Latino cancer survivors. Mary Rodriguez-Rabassa, et al. Sci Rep. 2020;10:10376. PMC7316979, F3
Automatic matches of the figure's words to Homo sapiens gene names (unchecked): CCL17, DPP4, ENG, CD40LG, IL33R, CXCL5, VCAM1, CHI3L1, PDGFB, PDGFA, CXCL12, APOA1, TFF3, EGF, SPP1, MMP9, GC, PECAM1, CRP, SERPINE1, RBP4, BDNF, FGF19, PLAUR, GDF15, BSG, TFR2

Caption: Interaction networks from significantly upregulated serum cytokines from cancer survivors. String diagram depicting molecular relationships, interactions, and pathway associations between significantly upregulated cytokines. Statistical significance for this analysis was established at p < 0.05.
